Terpenoid biosynthesis in Thymus vulgaris (Thyme)

Class: Secondary metabolite biosynthesis

Member: Cytochrome P450 71D179, gene CYP71D179, UniProt P0DO36, EC 1.14.14.-
  Cofactors: heme
  Location: Membrane; Single-pass type II membrane protein
  Function: Involved in the biosynthesis of phenolic monoterpenes natural products thymol and carvacrol which have a broad range of biological activities acting as antimicrobial compounds, insecticides, antioxidants and pharmaceutical agents (Ref.1). Catalyzes probably the C3-hydroxylation of gamma-terpinene to produce thymol (Ref.1).
  Evidence for the pathway: curator inference
Member: Cytochrome P450 71D180, gene CYP71D180, UniProt P0DO38, EC 1.14.14.-, 1.14.14.51, 1.14.14.53
  (4R)-limonene + reduced [NADPH--hemoprotein reductase] + O2 => (1R,5S)-carveol + oxidized [NADPH--hemoprotein reductase] + H2O + H(+) [RHEA:18957]
  (4S)-limonene + reduced [NADPH--hemoprotein reductase] + O2 => (1S,5R)-carveol + oxidized [NADPH--hemoprotein reductase] + H2O + H(+) [RHEA:17945]
  gamma-terpinene + 2 reduced [NADPH--hemoprotein reductase] + 2 O2 => carvacrol + 2 oxidized [NADPH--hemoprotein reductase] + 3 H2O + 2 H(+) [RHEA:67404]
  Cofactors: heme
  Location: Membrane; Single-pass type II membrane protein
  Function: Involved in the biosynthesis of phenolic monoterpenes natural products thymol and carvacrol which have a broad range of biological activities acting as antimicrobial compounds, insecticides, antioxidants and pharmaceutical agents (Ref.1). Catalyzes the C2-hydroxylation of gamma-terpinene to produce carvacrol (Ref.1). Mediates also the C6-hydroxylation of (4S)-limonene and (4R)-limonene to form carveol (Ref.1).
  Evidence for the pathway: experimental
Member: Cytochrome P450 71D181, gene CYP71D181, UniProt P0DO42, EC 1.14.14.-, 1.14.14.51, 1.14.14.53
  gamma-terpinene + 2 reduced [NADPH--hemoprotein reductase] + 2 O2 => carvacrol + 2 oxidized [NADPH--hemoprotein reductase] + 3 H2O + 2 H(+) [RHEA:67404]
  (4S)-limonene + reduced [NADPH--hemoprotein reductase] + O2 => (1S,5R)-carveol + oxidized [NADPH--hemoprotein reductase] + H2O + H(+) [RHEA:17945]
  (4R)-limonene + reduced [NADPH--hemoprotein reductase] + O2 => (1R,5S)-carveol + oxidized [NADPH--hemoprotein reductase] + H2O + H(+) [RHEA:18957]
  alpha-terpinene + 2 reduced [NADPH--hemoprotein reductase] + 2 O2 => carvacrol + 2 oxidized [NADPH--hemoprotein reductase] + 3 H2O + 2 H(+) [RHEA:67412]
  Cofactors: heme
  Location: Membrane; Single-pass type II membrane protein
  Evidence for the pathway: experimental
Member: Cytochrome P450 71D182, gene CYP71D182, UniProt A0A159AKG3, EC 1.14.14.-
  Cofactors: heme
  Location: Membrane; Single-pass type II membrane protein
  Function: Involved in the biosynthesis of phenolic monoterpene natural product thymol which has a broad range of biological activities acting as antimicrobial compound, insecticide, antioxidant and pharmaceutical agent (Ref.1). Catalyzes probably the C3-hydroxylation of gamma-terpinene to produce thymol (Ref.1).
  Evidence for the pathway: curator inference
Member: Gamma-terpinene synthase 1, gene TPS1, UniProt A0A0M3Q1Q3, EC 4.2.3.114, 4.2.3.115
  (2E)-geranyl diphosphate => gamma-terpinene + diphosphate [RHEA:32559] PMID:26750479
  (2E)-geranyl diphosphate => alpha-terpinene + diphosphate [RHEA:32563]
  Cofactors: Mn(2+), Mg(2+)
  Evidence for the pathway: experimental (PMID:26750479)
Member: Putative terpene synthase 2, chloroplastic, gene TPS2, UniProt K9Y6Y9, EC 4.2.3.-
  Cofactors: Mn(2+), Mg(2+)
  Location: Plastid, chloroplast
  Function: Putative monoterpene synthase inactive on geranyl diphosphate (GPP).
  Evidence for the pathway: by similarity
Member: Putative terpene synthase 3, chloroplastic, gene TPS3, UniProt K9Y645, EC 4.2.3.-
  Cofactors: Mn(2+), Mg(2+)
  Location: Plastid, chloroplast
  Function: Putative monoterpene synthase.
  Evidence for the pathway: by similarity
Member: Sabinene hydrate synthase, chloroplastic, gene TPS6, UniProt L0HAM7, EC 4.2.3.11
  (2E)-geranyl diphosphate + H2O => sabinene hydrate + diphosphate [RHEA:19565] PMID:23246843
  Cofactors: Mn(2+), Mg(2+)
  Location: Plastid, chloroplast
  Function: Involved in the biosynthesis of phenolic monoterpenes natural products (PubMed:23246843). Monoterpene synthase which catalyzes the conversion of geranyl diphosphate (GPP) to sabinene hydrate, mainly (Z)-sabinene hydrate and to a lower extent (E)-sabinene hydrate, and the formation of minor amounts and traces of several other monoterpenes (e.g. mainly alpha-thujene, alpha-pinene and myrcene) (PubMed:23246843).
  Evidence for the pathway: experimental (PMID:23246843)
Member: (E)-sabinene hydrate synthase, chloroplastic, gene TPS7, UniProt L0HB77, EC 4.2.3.11
  (2E)-geranyl diphosphate + H2O => sabinene hydrate + diphosphate [RHEA:19565] PMID:23246843
  Cofactors: Mn(2+), Mg(2+)
  Location: Plastid, chloroplast
  Function: Involved in the biosynthesis of phenolic monoterpenes natural products (PubMed:23246843). Monoterpene synthase which catalyzes the conversion of geranyl diphosphate (GPP) to sabinene hydrate, specifically (E)-sabinene hydrate, and the formation of minor amounts and traces of several other monoterpenes (e.g. mainly alpha-pinene, limonene and alpha-terpineol) (PubMed:23246843).
  Evidence for the pathway: experimental (PMID:23246843)
